Type: small molecule
Organism: Homo sapiens

Targets:
[this small molecule] up-regulates the activity of ESR1 by chemical activation. PMID 9048584
[this small molecule] up-regulates the activity of ESR2 by chemical activation. PMID 9048584

Regulator: estriol
Identifier: CHEBI:27974